Curated chemical-gene interactions, Comparative Toxicogenomics Database
Organism: Homo sapiens

The compound results in decreased activity of protein:
- F10 (PMID 21995444)

Compound: darexaban glucuronide (MeSH C570990)
